TTC17
Organism: Homo sapiens
Identifier: Q96AE7
Protein name: Tetratricopeptide repeat protein 17

Regulation collected from pathway and interaction resources:
1. ACVR1 (Activin receptor type-1) acts on TTC17 [HPRD, PhosphoPoint; PMID 15761153]
2. BMPR1B (Bone morphogenetic protein receptor type-1B) acts on TTC17 [HPRD, PhosphoPoint; PMID 15761153]
3. MYC (Myc proto-oncogene protein) inhibits TTC17 [SPIKE; PMID 17093053]
4. YY1 (Transcriptional repressor protein YY1) represses transcription of TTC17 [ENCODE-proximal, HOCOMOCO, JASPAR, ORegAnno, DoRothEA confidence A; PMID 22951020]

Intercellular roles and location: intracellular, plasma membrane